PHLPP2: innate immunity interactions
Curated in InnateDB. Organism: Homo sapiens.

- AKT1 interacts with PHLPP2 (physical association). coimmunoprecipitation, lung cancer cell line, PMID 17386267; anti tag coimmunoprecipitation, PMID 24670654
- PHLPP2 interacts with AKT2 (physical association). coimmunoprecipitation, lung cancer cell line, PMID 17386267
- PHLPP2 interacts with AKT3 (physical association). coimmunoprecipitation, lung cancer cell line, PMID 17386267
- Phosphorylation of AKT1 by PHLPP2 (dephosphorylation reaction; PHLPP2 as enzyme, AKT1 as enzyme target). phosphatase assay, PMID 17386267